Biotin biosynthesis in Xylella fastidiosa (strain 9a5c)

Class: Cofactor biosynthesis

Member: 8-amino-7-oxononanoate synthase, gene bioF (XF_1357), UniProt Q9PDM2, EC 2.3.1.47
  6-carboxyhexanoyl-[ACP] + L-alanine + H(+) = (8S)-8-amino-7-oxononanoate + holo-[ACP] + CO2 [RHEA:42288]
  Cofactors: pyridoxal 5'-phosphate
  Function: Catalyzes the decarboxylative condensation of pimeloyl-[acyl-carrier protein] and L-alanine to produce 8-amino-7-oxononanoate (AON), [acyl-carrier protein], and carbon dioxide.
  Evidence for the pathway: by sequence model
Member: Pimeloyl-[acyl-carrier protein] methyl ester esterase, gene bioH (XF_1356), UniProt Q9PDM3, EC 3.1.1.85
  6-carboxyhexanoyl-[ACP] methyl ester + H2O = 6-carboxyhexanoyl-[ACP] + methanol + H(+) [RHEA:42700]
  Location: Cytoplasm
  Evidence for the pathway: by sequence model

Sub-pathway: biotin from 7,8-diaminononanoate
Step 1 of 2: ATP-dependent dethiobiotin synthetase BioD, gene bioD (XF_2477), UniProt Q9PAL9, EC 6.3.3.3
  (7R,8S)-7,8-diammoniononanoate + CO2 + ATP = (4R,5S)-dethiobiotin + ADP + phosphate + 3 H(+) [RHEA:15805]
  Cofactors: Mg(2+)
  Location: Cytoplasm
  Function: Catalyzes a mechanistically unusual reaction, the ATP-dependent insertion of CO2 between the N7 and N8 nitrogen atoms of 7,8-diaminopelargonic acid (DAPA, also called 7,8-diammoniononanoate) to form a ureido ring.
  Evidence for the pathway: by sequence model
Step 2 of 2: Biotin synthase, gene bioB (XF_0064), UniProt Q9PH80, EC 2.8.1.6
  (4R,5S)-dethiobiotin + (sulfur carrier)-SH + 2 reduced [2Fe-2S]-[ferredoxin] + 2 S-adenosyl-L-methionine = (sulfur carrier)-H + biotin + 2 5'-deoxyadenosine + 2 L-methionine + 2 oxidized [2Fe-2S]-[ferredoxin] [RHEA:22060]
  Cofactors: [4Fe-4S] cluster, [2Fe-2S] cluster
  Evidence for the pathway: by sequence model
